A KEGG ortholog group

Functional classification
KEGG Orthology (KO) > Brite Hierarchies > Protein families: genetic information processing > Proteasome
Enzymes > 3. Hydrolases > 3.5  Acting on carbon-nitrogen bonds, other than peptide bonds > 3.5.1  In linear amides > 3.5.1.119  this ortholog
Proteasome > Prokaryotic proteasome > Bacterial regulatory particles

The ortholog described above: Pup amidohydrolase
KEGG ortholog K20814
Symbol: dop
EC: 3.5.1.119

Genes in model organisms
Mycobacterium tuberculosis H37Rv: dop

References
Striebel F et al. Bacterial ubiquitin-like modifier Pup is deamidated and conjugated to substrates by distinct but homologous enzymes. Nat Struct Mol Biol 16:647-51 (2009) doi:10.1038/nsmb.1597
